Pathway figure: Hh signaling pathway
Paper: Hedgehog Signaling and Steroidogenesis Annual Review of Physiology. Isabella Finco, et al. Annu Rev Physiol. ;77:105-129. PMC4820821, F1
Text mining of the figure suggests these Homo sapiens genes: KIF7, SUFU, SMO, PTCH1, BOC, GAS1, EVC2, EVC
Text mining of the figure suggests these Mus musculus genes: Kif7, Sufu, Smo, Ptch1, Boc, Gas1, Evc2, Evc

Caption: The Hh signaling pathway. (a) Ptch1 is located at the base of the primary cilium, where it inhibits Smo. Gli transcription factors are found in the repressor form (GliR) in the cilium. Sufu can therefore complex with Gli proteins and inhibit their nuclear localization and transcriptional activity. (b) Upon Hh ligand binding, Ptch1 releases its repression, and Smo stimulates the accumulation of Gli factors in the active form (GliA), which can promote the transcription of Hh pathway target genes. Abbreviations: Boc, brother of Cdo/biregional Cdon-binding protein; Cdo, Cell adhesion molecule–related/downregulated by oncogenes; Evc2, Ellis van Creveld syndrome protein 2; Gas1, Growth arrest specific 1; Gli, Glioma-associated oncogene; Hh, Hedgehog; Hip, Hedgehog-interacting protein; Kif7, Kinesin family member 7; IFT, intraflagellar transport; Ptch1, Patched 1; Smo, Smoothened; Sufu, Suppressor of Fused.
